Curated chemical-gene interactions, Comparative Toxicogenomics Database
Organism: Drosophila melanogaster

Interactions in context:
- the compound promotes the reaction [muristerone A results in increased activity of ECR protein] (PMID 10502506)

Compound: chrysene (MeSH C031180)
